Automatic matches of the figure's words to Homo sapiens gene names (unchecked): RPS2

Caption: The schematic diagram of the mechanism of rescued effector‐triggered immunity (ETI) in elevated temperature by overexpressed NON‐RACE‐SPECIFIC DISEASE RESISTANCE1 (NDR1) in Arabidopsis. In plant immunity, NDR1 genetically interacts with Resistance to Pseudomonas Syringae‐2 (RPS2) and RPM1‐interacting protein 4 (RIN4) to facilitate ETI in response to AvrRpt2. Concomitantly, NDR1 contributes to a robust pro‐immune transcriptome, including the upregulation of RPS2 and genes involved in salicylic acid (SA) signaling. At elevated temperature (29°C), transcription of these defense genes is inhibited, rendering plants susceptible to bacteria pathogen infection. In the ndr1/35S::NDR1 overexpression line, increased levels of NDR1 rescue the transcription of ISOCHRISMATE SYNTHASE 1 (ICS1) and CALMODULIN BINDING PROTEIN 60g (CBP60g) under elevated temperatures, thus sustaining the production of SA and its signaling pathway. In parallel, NDR1 overexpression enhances RPS2 messenger RNA accumulation and stabilizes RIN4, the guardee, to sustain the function of the nucleotide‐binding leucine‐rich repeat complex. Dashed lines indicate dampened signaling pathway. Yellow explosion symbols indicate immune activation.
Paper: Overexpression of NDR1 leads to pathogen resistance at elevated temperatures. Saroopa P. Samaradivakara, et al. New Phytol. 2022 Aug;235(3):1146-1162. PMC9321970, F6
Pathway figure: Overexpression of NDR1 leads to pathogen resistance at elevated temperatures
